A compound

[Properties]
  Formula: C6H13NO2
  Exact mass: 131.0946
  Mol weight: 131.17

[Reactions]
  ATP + this compound + Peptidyl-carrier protein <=> AMP + Diphosphate + L-allo-Isoleucyl-[peptidyl-carrier protein] (R11084, EC 6.2.1.46)

The compound described above: L-allo-Isoleucine
KEGG compound C21096

[Cross-references]
  CAS: 1509-34-8
  PubChem: 310920477
  PDB-CCD: IIL[PDBj]
